Relations of Homo sapiens ITGB8 in Comparative Toxicogenomics Database, through Pathway Commons
Pathway Commons computed the links between genes from records about chemicals. Many just mean that two genes share a chemical or a treatment in the cited papers.

ITGB8 has its expression controlled by NOG [PMID 27188386]; TGFB1 [PMID 30165855].
ITGB8 is affected by (-)-demecolcine [PMID 23649840]; 17beta-estradiol [PMID 22574217, 30165855]; 2,2',4,4',5,5'-hexachlorobiphenyl [PMID 20638727]; 3,3',4,4',5-pentachlorobiphenyl [PMID 35618242]; 3,3',4,4'-tetrachlorobiphenyl [PMID 20638727]; Copper [PMID 20971185, 30911355]; Lactic Acid [PMID 30851411]; S-(1,2-dichlorovinyl)-L-cysteine [PMID 35811015]; Tungsten carbide [PMID 18078969]; Vincristine [PMID 23649840]; Zinc deficiency [PMID 18316168]; acrolein [PMID 32699268]; acrylamide [PMID 32763439]; aflatoxin B1 [PMID 27153756, 30157460]; alpha-pinene [PMID 32699268]; aristolochic acid A [PMID 33212167]; benzo[a]pyrene [PMID 20064835, 32234424]; benzo[a]pyrene diol epoxide I [PMID 19150397]; bisphenol A [PMID 20678512, 25181051, 30816183, 32528016, 34947998]; butanal [PMID 26079696]; cadmium dichloride [PMID 12160620]; calcitriol [PMID 26485663]; chelator [PMID 30911355]; cobalt atom [PMID 18078969]; crotonaldehyde [PMID 24849683].
ITGB8 is affected by dorsomorphin [PMID 27188386]; doxorubicin [PMID 29803840]; entinostat [PMID 27188386]; ethyl methanesulfonate [PMID 23649840]; formaldehyde [PMID 23322811, 23649840]; lipopolysaccharide [PMID 35811015]; lithium chloride [PMID 15711924]; malathion [PMID 37047231]; methotrexate [PMID 21678067]; methyl methanesulfonate [PMID 23649840]; methylmercury chloride [PMID 28001369]; nickel dichloride [PMID 17312168]; oxaliplatin [PMID 16510598]; ozone [PMID 32699268]; perfluorononanoic acid [PMID 32588087]; perfluorooctane-1-sulfonic acid [PMID 32588087]; perfluorooctanoic acid [PMID 31896193]; phenylmercury acetate [PMID 26272509, 27188386]; phorbol 13-acetate 12-myristate [PMID 24849683]; progesterone [PMID 31896193]; pterostilbene [PMID 22450950]; temozolomide [PMID 31758290]; trichostatin A [PMID 24935251]; triclosan [PMID 34681664]; valproic acid [PMID 23179753, 24935251, 25979313, 27188386, 28001369, 29427782].
ITGB8 is affected by volatile organic compound [PMID 32699268].